Procollagen trans-4-hydroxy-L-proline
KEGG compound C04398

Properties:
* Formula: C6H8N2O3R2

Reactions:
* Procollagen L-proline + 2-Oxoglutarate + Oxygen <=> Procollagen trans-4-hydroxy-L-proline + Succinate + CO2 (R03219, EC 1.14.11.2)

Comment:
* Generic compound in reaction hierarchy

Cross-references:
* PubChem: 7037
* ChEBI: 17341
